ERK cascade ( Integrin signaling pathway )
Source: INOH, through Pathway Commons. Organism: Homo sapiens.
These relations were computed from reaction records, so a cited paper may support only one of the underlying steps. Where INOH names a whole class, such as kinases, every member is listed, tested or not.

Network:
- MAP2K1 changes the state of MAPK1 [PMID 1330321, 1381507, 3287375, 7559390, 7651428, 7898932 and 983 more]; MAPK3 [PMID 1330321, 1381507, 1835084, 3287375, 7535768, 7559390 and 1109 more].
- MAP2K2 changes the state of MAPK1 [PMID 1330321, 1381507, 3287375, 7559390, 7651428, 7898932 and 154 more]; MAPK3 [PMID 1330321, 1381507, 1835084, 3287375, 7535768, 7559390 and 1099 more].
- MAP2K1 controls phosphorylation of MAPK1 [PMID 1330321, 1381507, 7559390, 7651428, 7898932, 7992057 and 938 more]; MAPK3 [PMID 1330321, 1381507, 1835084, 7535768, 7559390, 7651428 and 1060 more].
- MAP2K2 controls phosphorylation of MAPK1 [PMID 1330321, 1381507, 7559390, 7651428, 7898932, 7992057 and 110 more]; MAPK3 [PMID 1330321, 1381507, 1835084, 7535768, 7559390, 7651428 and 1059 more].

Genes (4): MAP2K1, MAP2K2, MAPK1, MAPK3